MNXR197088: reaction in the MetaNetX namespace

Reaction: a reduced two electron carrier + 3-dehydro-6-deoxoteasterone = 6-deoxoteasterone + Acceptor
Not balanced or not checked.

The same reaction in each source database:
- ModelSEED rxn47194: 6-Deoxoteasterone + Acceptor = 3-Dehydro-6-deoxoteasterone + Donor-H2
